L-leucine biosynthesis in Staphylococcus aureus (strain USA300)

Class: Amino-acid biosynthesis

Sub-pathway: L-leucine from 3-methyl-2-oxobutanoate
Step 1 of 4: 2-isopropylmalate synthase, gene leuA (SAUSA300_2010), UniProt Q2FF67, EC 2.3.3.13
  3-methyl-2-oxobutanoate + acetyl-CoA + H2O = (2S)-2-isopropylmalate + CoA + H(+) [RHEA:21524]
  Cofactors: Mn(2+)
  Location: Cytoplasm
  Function: Catalyzes the condensation of the acetyl group of acetyl-CoA with 3-methyl-2-oxobutanoate (2-ketoisovalerate) to form 3-carboxy-3-hydroxy-4-methylpentanoate (2-isopropylmalate).
  Evidence for the pathway: by sequence model
Step 2 of 4: 3-isopropylmalate dehydratase large subunit, gene leuC (SAUSA300_2012), UniProt Q2FF65, EC 4.2.1.33
  (2R,3S)-3-isopropylmalate = (2S)-2-isopropylmalate [RHEA:32287]
  Cofactors: [4Fe-4S] cluster
  Evidence for the pathway: by sequence model
Step 2 of 4: 3-isopropylmalate dehydratase small subunit, gene leuD (SAUSA300_2013), UniProt Q2FF64, EC 4.2.1.33
  (2R,3S)-3-isopropylmalate = (2S)-2-isopropylmalate [RHEA:32287]
  Function: Catalyzes the isomerization between 2-isopropylmalate and 3-isopropylmalate, via the formation of 2-isopropylmaleate.
  Evidence for the pathway: by sequence model
Step 3 of 4: 3-isopropylmalate dehydrogenase, gene leuB (SAUSA300_2011), UniProt Q2FF66, EC 1.1.1.85
  (2R,3S)-3-isopropylmalate + NAD(+) = 4-methyl-2-oxopentanoate + CO2 + NADH [RHEA:32271]
  Cofactors: Mg(2+), Mn(2+)
  Location: Cytoplasm
  Function: Catalyzes the oxidation of 3-carboxy-2-hydroxy-4-methylpentanoate (3-isopropylmalate) to 3-carboxy-4-methyl-2-oxopentanoate. The product decarboxylates to 4-methyl-2 oxopentanoate.
  Evidence for the pathway: by sequence model
